Reaction catalysed:
- Transfers a beta-D-glucosyl residue from UDP-alpha-D-glucose to a hydroxymethylcytosine residue in DNA
Pathways recorded on its proteins:
- Genetic information processing; DNA modification (1)

Swiss-Prot proteins (1 in 1 organisms):
- Enterobacteria phage T4 (Bacteriophage T4): bgt (P04547)

This is EC 2.4.1.27, DNA beta-glucosyltransferase.
Class: Transferases (EC 2.-.-.-) > Glycosyltransferases (EC 2.4.-.-) > Hexosyltransferases (EC 2.4.1.-)
